Text mining of the figure suggests these Homo sapiens genes: FAS, CAT, SOD2, MT-CO2, MT-CO1, IRS1

Paper: PMC8151284
Pathway figure: Attenuation of Oxidative Stress and Inflammatory Response by Chronic Cannabidiol Administration Is Associated with Improved n-6/n-3 PUFA Ratio in the White and Red Skeletal Muscle in a Rat Model of High-Fat Diet-Induced Obesity
